MNXR106309: Resistance-Nodulation-Cell Division (RND)

Reaction: hydrogencarbonate [side 1] + Glutathionyl-leuc4 [side 1] + dopamine [side 2] = hydrogencarbonate [side 2] + Glutathionyl-leuc4 [side 2] + dopamine [side 1]
Mass and charge balanced. Transport between compartments.
Compounds:
- hydrogencarbonate (MNXM1094693; chebi:17544), CHO3, charge -1, SMILES [H]OC(=O)[O-]
- Glutathionyl-leuc4 (MNXM162246; biggM:HC02199)
- dopamine (MNXM205; chebi:59905), C8H12NO2, charge 1, SMILES [NH3+]CCC1=CC=C(O)C(O)=C1
EC numbers: 2.A.60.1.14

The same reaction in each source database:
- BiGG r2494 (Resistance-Nodulation-Cell Division (RND)): Bicarbonate [cytosol] + Dopamine [extracellular] + Glutathionyl-leuc4 [cytosol] = Bicarbonate [extracellular] + Dopamine [cytosol] + Glutathionyl-leuc4 [extracellular]
